Pathway: L-serine biosynthesis
Organism: Burkholderia orbicola (strain MC0-3)

Class: Amino-acid biosynthesis

Sub-pathway: L-serine from 3-phospho-D-glycerate
Step 2 of 3: Phosphoserine aminotransferase, gene serC (Bcenmc03_1001), UniProt B1JXR6, EC 2.6.1.52
  O-phospho-L-serine + 2-oxoglutarate = 3-phosphooxypyruvate + L-glutamate [RHEA:14329]
  4-(phosphooxy)-L-threonine + 2-oxoglutarate = (R)-3-hydroxy-2-oxo-4-phosphooxybutanoate + L-glutamate [RHEA:16573]
  Cofactors: pyridoxal 5'-phosphate
  Location: Cytoplasm
  Evidence for the pathway: by sequence model
